MNXR109600: acetophenone:carbon-dioxide ligase (ADP-forming)

Reaction: hydrogencarbonate (MNXM1094693) + acetophenone (MNXM1719) + 2 ATP (MNXM3) + H2O (WATER) = 2 H(+) (MNXM1) + 3-oxo-3-phenylpropanoate (MNXM3171) + 2 ADP (MNXM40333) + 2 phosphate (MNXM9)
Mass and charge balanced.
Compounds:
- hydrogencarbonate (MNXM1094693; chebi:17544), CHO3, charge -1, SMILES [H]OC(=O)[O-]
- acetophenone (MNXM1719; chebi:27632), C8H8O, charge 0, SMILES CC(=O)C1=CC=CC=C1
- ATP (MNXM3; chebi:30616), C10H12N5O13P3, charge -4, SMILES NC1=NC=NC2=C1N=CN2[C@@H]1O[C@H](COP(=O)([O-])OP(=O)([O-])OP(=O)([O-])[O-])[C@@H](O)[C@H]1O
- H2O (WATER; mnx:WATER), H2O, charge 0, SMILES [H]O[H]
- H(+) (MNXM1; mnx:PROTON), H, charge 1, SMILES [H+]
- 3-oxo-3-phenylpropanoate (MNXM3171; chebi:22731), C9H7O3, charge -1, SMILES O=C([O-])CC(=O)C1=CC=CC=C1
- ADP (MNXM40333; chebi:456216), C10H12N5O10P2, charge -3, SMILES NC1=NC=NC2=C1N=CN2[C@@H]1O[C@H](COP(=O)([O-])OP(=O)([O-])[O-])[C@@H](O)[C@H]1O
- phosphate (MNXM9; chebi:43474), HO4P, charge -2, SMILES [H]OP(=O)([O-])[O-]
EC numbers: 6.4.1.8 (acetophenone carboxylase)

The same reaction in each source database:
- KEGG R05453 (acetophenone:carbon-dioxide ligase (ADP-forming)): 2 ATP + Acetophenone + HCO3- + H2O + H+ <=> 2 ADP + 2 Orthophosphate + 3-Oxo-3-phenylpropanoate
- MetaCyc RXN-1303: acetophenone + hydrogen carbonate + 2 ATP + H2O => 2 H+ + 3-oxo-3-phenylpropanoate + 2 ADP + 2 phosphate
- Rhea 28647: acetophenone + hydrogencarbonate + 2 ATP + H2O = 3-oxo-3-phenylpropanoate + 2 ADP + 2 phosphate + 2 H(+)
- ModelSEED rxn39499 (acetophenone:carbon-dioxide ligase (ADP-forming)): H2O + 2 ATP + H2CO3 + Acetophenone = 2 ADP + 2 Phosphate + 2 H+ + Benzoyl acetate
